Organism: Homo sapiens

Ligands in cell-cell communication lists:
WNT1 (Proto-oncogene Wnt-1): listed by CellCall (via LIANA), CellChatDB (via LIANA), CellChatDB v2, Cellinker (via LIANA), ICELLNET v2, LIANA consensus, OmniPath ligrecextra; WNT signalling; secreted signaling; KEGG: hsa04310; Wnt pathway; PMID 23209147, 28733458
WNT10A (Protein Wnt-10a): listed by CellCall (via LIANA), CellChatDB (via LIANA), CellChatDB v2, Cellinker (via LIANA), ICELLNET v2, LIANA consensus, OmniPath ligrecextra; WNT signalling; secreted signaling; KEGG: hsa04310; Wnt pathway; PMID 23209147, 28733458
WNT3 (Proto-oncogene Wnt-3): listed by CellCall (via LIANA), CellChatDB (via LIANA), CellChatDB v2, Cellinker (via LIANA), ICELLNET v2, LIANA consensus, OmniPath ligrecextra; WNT signalling; secreted signaling; KEGG: hsa04310; Wnt pathway; PMID 23209147, 28733458
WNT3A (Protein Wnt-3a): listed by CellCall (via LIANA), CellChatDB (via LIANA), CellChatDB v2, Cellinker (via LIANA), ICELLNET v2, LIANA consensus, OmniPath ligrecextra; WNT signalling; secreted signaling; KEGG: hsa04310; Wnt pathway; PMID 23209147, 24032637, 35303793
WNT7A (Protein Wnt-7a): listed by CellCall (via LIANA), CellChatDB (via LIANA), CellChatDB v2, Cellinker (via LIANA), ICELLNET v2, LIANA consensus, OmniPath ligrecextra; WNT signalling; secreted signaling; KEGG: hsa04310; Wnt pathway; PMID 23209147, 24032637, 35303793, 12857724
WNT7B (Protein Wnt-7b): listed by CellCall (via LIANA), CellChatDB (via LIANA), CellChatDB v2, Cellinker (via LIANA), ICELLNET v2, LIANA consensus, OmniPath ligrecextra; WNT signalling; secreted signaling; KEGG: hsa04310; Wnt pathway; PMID 23209147, 28733458
WNT8A (Protein Wnt-8a): listed by CellCall (via LIANA), CellChatDB (via LIANA), CellChatDB v2, Cellinker (via LIANA), ICELLNET v2, LIANA consensus, OmniPath ligrecextra; WNT signalling; secreted signaling; KEGG: hsa04310; Wnt pathway; PMID 23209147, 28733458
WNT8B (Protein Wnt-8b): listed by CellCall (via LIANA), CellChatDB (via LIANA), CellChatDB v2, Cellinker (via LIANA), ICELLNET v2, LIANA consensus, OmniPath ligrecextra; WNT signalling; secreted signaling; KEGG: hsa04310; Wnt pathway; PMID 23209147, 28733458
WNT9A (Protein Wnt-9a): listed by CellCall (via LIANA), CellChatDB (via LIANA), CellChatDB v2, Cellinker (via LIANA), ICELLNET v2, LIANA consensus, OmniPath ligrecextra; WNT signalling; secreted signaling; KEGG: hsa04310; Wnt pathway; PMID 23209147, 28733458
WNT9B (Protein Wnt-9b): listed by CellCall (via LIANA), CellChatDB (via LIANA), CellChatDB v2, Cellinker (via LIANA), ICELLNET v2, LIANA consensus, OmniPath ligrecextra; WNT signalling; secreted signaling; KEGG: hsa04310; Wnt pathway; PMID 23209147, 28733458, 18509025
WNT10B (Protein Wnt-10b): listed by CellCall (via LIANA), CellChatDB (via LIANA), CellChatDB v2, Cellinker (via LIANA), LIANA consensus, OmniPath ligrecextra; WNT signalling; secreted signaling; KEGG: hsa04310; PMID 23209147
WNT16 (Protein Wnt-16): listed by CellCall (via LIANA), CellChatDB (via LIANA), CellChatDB v2, Cellinker (via LIANA), LIANA consensus, OmniPath ligrecextra; WNT signalling; secreted signaling; KEGG: hsa04310; PMID 23209147
WNT2 (Protein Wnt-2): listed by CellCall (via LIANA), CellChatDB (via LIANA), CellChatDB v2, Cellinker (via LIANA), LIANA consensus, OmniPath ligrecextra; WNT signalling; secreted signaling; KEGG: hsa04310; PMID 23209147
WNT2B (Protein Wnt-2b): listed by CellCall (via LIANA), CellChatDB (via LIANA), CellChatDB v2, Cellinker (via LIANA), LIANA consensus, OmniPath ligrecextra; WNT signalling; secreted signaling; KEGG: hsa04310; PMID 23209147
WNT4 (Protein Wnt-4): listed by CellCall (via LIANA), CellChatDB (via LIANA), CellChatDB v2, Cellinker (via LIANA), LIANA consensus, OmniPath ligrecextra; WNT signalling; secreted signaling; KEGG: hsa04310; PMID 23209147
WNT6 (Protein Wnt-6): listed by CellCall (via LIANA), CellChatDB (via LIANA), CellChatDB v2, Cellinker (via LIANA), LIANA consensus, OmniPath ligrecextra; WNT signalling; secreted signaling; KEGG: hsa04310; PMID 23209147
WNT5B (Protein Wnt-5b): listed by ICELLNET (via LIANA), ICELLNET v2, LIANA consensus; Wnt pathway; PMID 34017835
APCDD1 (Protein APCDD1): listed by OmniPath ligrecextra; inhibition
BAMBI (BMP and activin membrane-bound inhibitor homolog): listed by OmniPath ligrecextra; stimulation
RNF43 (E3 ubiquitin-protein ligase RNF43): listed by OmniPath ligrecextra; inhibition
WNT5A (Protein Wnt-5a): listed by ICELLNET v2; Wnt pathway; PMID 24032637, 35303793
ZNRF3 (E3 ubiquitin-protein ligase ZNRF3): listed by OmniPath ligrecextra; inhibition

Receptor: FZD5+LRP6